Plastoquinone (cpd12011) in ModelSEED biochemistry

formula C13H16O2, charge 0, mass 204.0

KEGG C02061

Formed in:
- Plastoquinol-1 + 2 Oxidized plastocyanin <=> 2 H+ + Plastoquinone + 2 Reduced plastocyanin (rxn06495, EC 1.10.99.1)
- Plastoquinol + 2 Plastocyanin(Cu2+) <=> 2 H+ + Plastoquinone + 2 Plastocyanin(Cu+) (rxn34200)
- 2 Oxidized plastocyanin + Plastoquinol <=> 2 H+ + Plastoquinone + 2 Reduced plastocyanin (rxn39426)
Consumed in:
- 2 H2O + 4 hn + 2 Plastoquinone <=> O2 + 2 Plastoquinol (rxn16345, EC 1.10.3.9)
- 15-cis-Phytoene + 2 Plastoquinone <=> 2 Plastoquinol + 9,15,9'-tricis-zeta-Carotene (rxn16495, EC 1.3.5.5)
- 15-cis-Phytoene + Plastoquinone <=> Plastoquinol + 15,9'-dicis-Phytofluene (rxn16496, EC 1.3.5.5)
- Plastoquinone + 15,9'-dicis-Phytofluene <=> Plastoquinol + 9,15,9'-tricis-zeta-Carotene (rxn16497, EC 1.3.5.5)